An enzyme class
Reactions measured:
- S-Adenosyl-L-methionine <-> 5'-Deoxy-5'-(methylthio)adenosine + 1-Aminocyclopropane-1-carboxylate
- S-Methyl-L-methionine <-> NH3 + 2-Oxobutyrate + Dimethyl sulfide

EC 4.4.1.14, 1-aminocyclopropane-1-carboxylate synthase (SABIO-RK enzyme)
Other names: S-adenosyl-L-methionine methylthioadenosine-lyase (1-aminocyclopropane-1-carboxylate-forming); 1-aminocyclopropanecarboxylate synthase; 1-aminocyclopropane-1-carboxylic acid synthase; 1-aminocyclopropane-1-carboxylate synthetase; aminocyclopropanecarboxylic acid synthase; aminocyclopropanecarboxylate synthase; ACC synthase; S-adenosyl-L-methionine methylthioadenosine-lyase
Class: Lyases > Carbon-sulfur lyases > Carbon-sulfur lyases